One subsystem of  (BioModels MODEL2408040003), a genome-scale metabolic model of an unnamed organism: 8 reactions and 10 genes.

- H2O + NAD+ + Perillyl_aldehyde => H + Nicotinamide adenine dinucleotide reduced + Perillic_acid in the mitochondria. Aldehyde:NAD+ oxidoreductase (EC 1.2.1.3), encoded by LdBPK_251160.
- H + Nicotinamide adenine dinucleotide reduced + O2 + alpha_Pinene => H2O + NAD+ + Myrtenol in the cytosol. alpha-Pinene dehydrogenase (EC 1.14.-.-), encoded by LdBPK_270090.
- 2 H + O2 + alpha_Pinene => H2O + Pinocarveol in the cytosol. alpha-Pinene monooxygenase (EC 1.14.-.-), encoded by LdBPK_270090.
- Coenzyme_A + 2 6 Dimethyl 5 methylene 3 oxo heptanoyl CoA => 3 Isopropylbut 3 enoyl CoA + Propanoyl_CoA in the mitochondria. 2,6-Dimethyl-5-methylene-3-oxo-heptanoyl-CoA C-acetyltransferase (EC 2.3.1.-), encoded by LdBPK_050180 or LdBPK_250020.
- H2O + cis 2 Methyl 5 isopropylhexa 2 5 dienoyl CoA <=> 3 Oxodecanoyl CoA in the glycosome. cis-2-Methyl-5-isopropylhexa-2,5-dienoyl-CoA hydro-lyase (EC 4.2.1.17), encoded by LdBPK_332740 or LdBPK_323830 or LdBPK_180580.
- H2O + trans 2 Methyl 5 isopropylhexa 2 5 dienoyl CoA <=> 3 Oxodecanoyl CoA in the glycosome. trans-2-Methyl-5-isopropylhexa-2,5-dienoyl-CoA hydro-lyase (EC 4.2.1.17), encoded by LdBPK_332740 or LdBPK_180580 or LdBPK_323830.
- H2O + cis 2 Methyl 5 isopropylhexa 2 5 dienoyl CoA <=> 3 Oxodecanoyl CoA in the mitochondria. cis-2-Methyl-5-isopropylhexa-2,5-dienoyl-CoA hydro-lyase (EC 4.2.1.17), encoded by LdBPK_292420 or LdBPK_261530 or LdBPK_350360.
- H2O + trans 2 Methyl 5 isopropylhexa 2 5 dienoyl CoA <=> 3 Oxodecanoyl CoA in the mitochondria. trans-2-Methyl-5-isopropylhexa-2,5-dienoyl-CoA hydro-lyase (EC 4.2.1.17), encoded by LdBPK_292420 or LdBPK_350360 or LdBPK_261530.

Genes: LdBPK_251160, LdBPK_270090, LdBPK_050180, LdBPK_250020, LdBPK_332740, LdBPK_323830, LdBPK_180580, LdBPK_292420, LdBPK_261530, LdBPK_350360

Subsystem: *Limonene and Pinene Degradation